FADD
Organism: Homo sapiens
Identifier: Q13158
Protein name: FAS-associated death domain protein

Regulation collected from pathway and interaction resources:
1. CASP8 (Caspase-8) acts on FADD [BioGRID, CancerCellMap, Cellinker, Cui2007, HINT, HPRD, InnateDB, IntAct, KEGG, Lit-BM-17, Macrophage, NetPath, SPIKE, Wang; PMID 14612908, 21525013, 8681376, 12887920, 19118384, 11717445, 12107169, 12220669, 15782135, 16410793, 17047155, 17159907, 18485876, 19060883, 19524512, 20103630, 20829884, 21458669, 21785459, 22173242, 22274400, 23955153, 25043603, 25911380, 30561431, 33961781, 34591612, 38710704, 9228018, 9343261, 9774341, 17290218, 22421964, 21988832, 12702723, 12911633, 15280356, 15659383, 19176810, 20448643, 21620750, 21737329, 21737330, 22179575, 22864571, 23142077, 23972990, 24098568, 25939870, 26437781, 26972597, 27321185, 27552911, 27560715, 20203691, 21741934, 17145710]
2. FAS (Tumor necrosis factor receptor superfamily member 6) activates FADD [CA1, Cui2007, DIP, DOMINO, HINT, HPRD, InnateDB, IntAct, KEGG, KEGG-MEDICUS, Lit-BM-17, MPPI, Macrophage, REACH, SIGNOR, SPIKE, Sparser, Wang; PMID 8521815, 19118384, 20935634, 21713032, 26942442, 7538907, 10196099, 11464215, 11717445, 12107169, 12721308, 15383280, 15665818, 16410793, 16498403, 16762833, 17159907, 18328427, 21382479, 21625644, 21803845, 33961781, 7536190, 8967952, 9325248, 9880544, 9990010, 15993755, 25241761, 11035039, 15659383, 22864571, 26186194, 27321185, 9082980, 15725726, 23606538, 25563855, 21959933, 16189514]
3. RIPK1 (Receptor-interacting serine/threonine-protein kinase 1) activates FADD [BioGRID, Cui2007, HINT, HPRD, HuRI, InnateDB, IntAct, KEGG, Lit-BM-17, NetPath, PhosphoPoint, SPIKE, Wang; PMID 32024820, 11464215, 11854271, 16227629, 16585540, 19524513, 21183682, 21458669, 21525013, 21737329, 30561431, 32707033, 33961781, 37085671, 11002422, 32296183, 19373245, 21052097, 21620750, 22848449, 22864571, 23972990, 24098568, 24577083, 26186194, 26733177, 26865630, 26972597, 27560715, 12887920, 19524512, 20203691, 21741934]
4. TRADD (Tumor necrosis factor receptor type 1-associated DEATH domain protein) activates FADD [BioGRID, Cui2007, DIP, HINT, HPRD, HuRI, InnateDB, IntAct, KEGG, Lit-BM-17, Macrophage, NetPath, SIGNOR, SPIKE, Wang; PMID 24686082, 23955153, 8565075, 10911999, 11112409, 11464215, 12107169, 12796506, 15761471, 21183682, 30561431, 8681376, 32296183, 12911633, 21724995, 14744432, 9430228, 12887920, 20203691, 21741934, 21760970, 18545270]
5. CFLAR (CASP8 and FADD-like apoptosis regulator) inhibits (majority of sources) or activates FADD [CancerCellMap, Cui2007, DIP, HINT, HPRD, InnateDB, Lit-BM-17, NetPath, SPIKE, Wang; PMID 9208847, 14637155, 12220669, 17047155, 20829884, 38710704, 9228018, 9326610, 21737330, 26972597, 27321185, 12887920, 9217161, 16189514]
6. CSNK1A1 (Casein kinase I isoform alpha) inhibits FADD [HPRD, HPRD-phos, PhosphoPoint, PhosphoSite, REACH, SIGNOR, Sparser, iPTMnet, phosphoELM; PMID 10640736, 11034606, 19413330, 19664995, 20068231, 20230923, 16061179, 15001534, 20420860, 24904820, 29793495]
7. TNFRSF10A (Tumor necrosis factor receptor superfamily member 10A) activates FADD [HINT, HPRD, InnateDB, Macrophage, SIGNOR, SPIKE, Wang; PMID 10894160, 10894161, 15452120, 19427028, 21785459, 33961781, 9430227, 11376335, 14585074, 9430228, 16189514]
8. TNFRSF10B (Tumor necrosis factor receptor superfamily member 10B) activates FADD [HINT, HPRD, InnateDB, KEGG, KEGG-MEDICUS, Macrophage, SIGNOR, SPIKE, Wang; PMID 10894160, 25043603, 33961781, 9430227, 12721308, 15452120, 11376335, 14585074, 15173180, 9430228, 16189514]
9. HIPK3 (Homeodomain-interacting protein kinase 3) inhibits FADD [HPRD, HPRD-phos, PhosphoPoint, PhosphoSite, REACH, SIGNOR, Sparser, iPTMnet, phosphoELM; PMID 10640736, 11034606, 19413330, 19664995, 20068231, 20230923, 15001534, 16061179, 35096570]
10. MYD88 (Myeloid differentiation primary response protein MyD88) activates FADD [HINT, HPRD, InnateDB, KEGG, Lit-BM-17, SPIKE, Wang; PMID 10880445, 17785432, 11828002, 21988832, 16189514]
11. TNFRSF1A (Tumor necrosis factor receptor superfamily member 1A) activates FADD [AlzPathway, Cui2007, DIP, InnateDB, KEGG, NetPath, Wang; PMID 15033800, 9129204, 15357952, 21741934, 21760970]
12. MAP2K7 (Dual specificity mitogen-activated protein kinase kinase 7) inhibits FADD [HPRD, PhosphoSite, SIGNOR, iPTMnet, phosphoELM; PMID 10640736, 11034606, 15001534, 16061179]
13. MAP3K1 (Mitogen-activated protein kinase kinase kinase 1) inhibits FADD [HPRD, PhosphoPoint, PhosphoSite, SIGNOR, iPTMnet, phosphoELM; PMID 10640736, 11034606, 15001534, 16061179]
14. RPS6KB1 (Ribosomal protein S6 kinase beta-1) acts on FADD [PhosphoPoint, PhosphoSite; PMID 10640736, 11034606, 15001534, 16061179]
15. DAPK1 (Death-associated protein kinase 1) acts on FADD [HPRD, Lit-BM-17, PhosphoPoint; PMID 12911633, 15048887, 25241761]
16. AURKA (Aurora kinase A) activates FADD [PhosphoSite, REACH, RLIMS-P, SIGNOR, Sparser, iPTMnet; PMID 21978935, 26563258]
17. IRAK1 (Interleukin-1 receptor-associated kinase 1) acts on FADD [HPRD, InnateDB, PhosphoPoint; PMID 11828002, 17785432]
18. PIDD1 (PIDD1 alternative open reading frame protein) acts on FADD [BioGRID, HPRD, SPIKE; PMID 10825539, 16189514]
19. PIDD1 (p53-induced death domain-containing protein 1) acts on FADD [BioGRID, HPRD, SPIKE; PMID 10825539, 16189514]
20. PLK1 (Serine/threonine-protein kinase PLK1) inhibits FADD [HPRD, IntAct, PhosphoSite, REACH, SIGNOR, Sparser, iPTMnet, phosphoELM; PMID 20890306, 25949173]
21. PRKCZ (Protein kinase C zeta type) inhibits (majority of sources) or activates FADD [HPRD, InnateDB, PhosphoPoint, SPIKE, Wang; PMID 11739185, 16189514]
22. BIRC2 (Baculoviral IAP repeat-containing protein 2) inhibits FADD [NetPath, Wang; PMID 12887920]
23. CFLAR+FAS+RIPK1+TNFRSF10A+TNFRSF1A+TNFSF10+TRADD+TRAF2 complex activates FADD [SPIKE; PMID 18471544]
24. CSNK2B (Casein kinase II subunit beta) acts on FADD [PhosphoSite, iPTMnet; PMID 26253696]
25. DUSP26 (Dual specificity protein phosphatase 26) inhibits FADD [SIGNOR; PMID 24548998]
26. MIR155HG (HSPA8-interacting micropeptide miPEP155) inhibits FADD [SPIKE; PMID 17911593]
27. NOL3 (Nucleolar protein 3) inhibits FADD [HPRD, SPIKE; PMID 15383280]
28. PTPN13 (Tyrosine-protein phosphatase non-receptor type 13) activates (majority of sources) or inhibits FADD [Cui2007, HPRD, SPIKE; PMID 16498403]
29. RPAIN (RPA-interacting protein) activates FADD [KEGG, SPIKE; PMID 19524513]
30. STAT1 (Signal transducer and activator of transcription 1-alpha/beta) activates FADD [CancerCellMap, HPRD, NetPath, SPIKE, Wang; PMID 10848577]
31. Signalling regulators without a cited paper, each activates FADD: AGFG1, DCAF1, LYPLA1, NGFR, PSMC3 [KEGG]; CFLAR+RIPK1 [SPIKE]; IL1R1, IL1RAP, IRF1, MADD, TNFRSF10C, TNFRSF10D, TP53 [Wang]; RIPK1+TRADD+TRAF2, RIPK1+TRADD+TRAF5 [KEGG-MEDICUS]
32. Signalling regulators without a cited paper, each inhibits FADD: FCMR, RIPK2, S100B [Wang]
33. CTNNB1 (Catenin beta-1) represses transcription of FADD [TFactS; PMID 16959035]
34. DEDD (Death effector domain-containing protein) regulates transcription of FADD [TRRUST; PMID 17193921]
35. RUNX3 (Runt-related transcription factor 3) induces transcription of FADD [SIGNOR, TRRUST, DoRothEA confidence D; PMID 17956589]
36. STAT6 (Signal transducer and activator of transcription 6) regulates transcription of FADD [PAZAR; PMID 21828071]
37. hsa-miR-146;hsa-miR-146a targets the mRNA of FADD [miRDeathDB, miRTarBase, ncRDeathDB; PMID 19965651, 25123132]
38. hsa-miR-146a-3p targets the mRNA of FADD [miRDeathDB, ncRDeathDB; PMID 19965651, 25123132]
39. hsa-miR-155-5p targets the mRNA of FADD [miRTarBase, miRecords; PMID 21706480, 19650740]
40. hsa-miR-27a targets the mRNA of FADD [miRecords; PMID 19513126]
41. Dephosphorylation at Ser194 by DUSP26 [SIGNOR; PMID 24548998]
42. Phosphorylation at Ser194 by CSNK1A1 [HPRD, KEA, PhosphoSite, REACH, SIGNOR, Sparser, phosphoELM; PMID 10640736, 11034606, 19413330, 19664995, 20068231, 20230923, 15001534, 16061179, 20420860, 24904820, 29793495]; HIPK3 [HPRD, KEA, PhosphoSite, REACH, SIGNOR, Sparser, phosphoELM; PMID 10640736, 11034606, 19413330, 19664995, 20068231, 20230923, 15001534, 16061179, 35096570]; MAP3K1 [HPRD, KEA, PhosphoSite, SIGNOR, phosphoELM; PMID 10640736, 11034606, 15001534, 16061179]; MAP2K7 [HPRD, KEA, PhosphoSite, SIGNOR, phosphoELM; PMID 10640736, 11034606, 15001534, 16061179]; RPS6KB1 [KEA; PMID 10640736, 11034606, 15001534, 16061179]; PLK1 [HPRD, PhosphoSite, REACH, SIGNOR, Sparser, phosphoELM; PMID 20890306, 25949173]; DUSP26 [SIGNOR; PMID 24548998]
43. Phosphorylation at Ser200 by CSNK2B [PhosphoSite]
44. Phosphorylation at Ser203 by AURKA [PhosphoSite, REACH, RLIMS-P, SIGNOR, Sparser; PMID 21978935, 26563258]
45. Binding partners, no direction known: CASP8AP2 [Cui2007, HPRD, SPIKE, Wang; PMID 10235259]; DAP3 [HINT, HPRD, InnateDB, Lit-BM-17, Wang; PMID 11376335, 11753396, 15302871]; DAXX [Cui2007, Wang]; DDX24 [HPRD, SPIKE; PMID 16169070]; DFFA [Cui2007, Wang]; EDA2R [HPRD, SPIKE; PMID 15280356, 17145710]; EZR [InnateDB, Lit-BM-17; PMID 21183682, 15659383, 25241761]; FADD [HINT, HuRI, InnateDB, IntAct, Lit-BM-17, NetPath; PMID 16410793, 16762833, 19118384, 20935634, 25502805, 30561431, 38710704, 7536190, 8681376, 9774341, 31515488, 32296183, 27321185, 10848577, 12887920, 19524512, 20203691, 20448643, 21525013, 21741934]; FAF1 [HPRD, Wang; PMID 12702723]; FANCF [Cui2007, Wang]; FASLG [HINT, HPRD, IntAct, Lit-BM-17, SPIKE, Wang; PMID 12887920, 16498403, 24025841, 25241761, 12753742, 15659383, 21803845, 17145710]; LRRCC1 [HPRD, SPIKE; PMID 16169070, 17145710]; MAVS [HINT, InnateDB; PMID 16127453, 18207245]; MBD4 [HPRD, Lit-BM-17, SPIKE; PMID 12702765, 16189514]; MOB4 [HPRD, SPIKE; PMID 16169070]; NACA [BioGRID, HPRD; PMID 24901053, 12684039]; NACA [BioGRID, HPRD; PMID 24901053, 12684039]; PEA15 [DeathDomain, HPRD, SPIKE; PMID 10442631, 10493725, 22179576, 16189514]; RAP1A [HPRD, InnateDB; PMID 15207703]; RYBP [HPRD, SPIKE; PMID 11395500, 16189514]; TANK [HINT, InnateDB; PMID 21419663, 30561431]; TNFSF10 [HINT, InnateDB, SPIKE, Wang; PMID 10894160, 10894161, 12198154, 16227629, 16801533, 19427028, 20097879, 21459798, 21525171, 21822306, 22266862, 23678861, 17145710]; TRAF1 [NetPath, Wang; PMID 12887920]; TRAF6 [Cui2007, Wang]; XPO5 [HPRD, SPIKE; PMID 12702765, 16189514]

Intercellular roles and location: adhesion, cell adhesion, intracellular, plasma membrane
SIGNOR pathways: Alzheimer; COVID-19 Causal Network; Death Receptor Signaling; Mitochondrial Control of Apoptosis; NF-KB Canonical; SARS-COV APOPTOSIS; TNF-alpha Signaling
NetPath pathways: TNF-related weak inducer of apoptosis (TWEAK); Tumor necrosis factor (TNF) alpha